Organism: Acaryochloris marina (strain MBIC 11017)

Member: GTP 3',8-cyclase, gene moaA (AM1_5516), UniProt B0CDZ6, EC 4.1.99.22
  GTP + AH2 + S-adenosyl-L-methionine = (8S)-3',8-cyclo-7,8-dihydroguanosine 5'-triphosphate + 5'-deoxyadenosine + L-methionine + A + H(+) [RHEA:49576]
  Cofactors: [4Fe-4S] cluster
  Function: Catalyzes the cyclization of GTP to (8S)-3',8-cyclo-7,8-dihydroguanosine 5'-triphosphate.
  Evidence for the pathway: by sequence model

Pathway: molybdopterin biosynthesis (cofactor biosynthesis) in Acaryochloris marina (strain MBIC 11017).
